Organism: Cannabis sativa (Hemp) (Marijuana)

Sub-pathway: (4S)-limonene from geranyl diphosphate
Step 1 of 1: (-)-limonene synthase TPS1, chloroplastic, gene TPS1, UniProt A7IZZ1, EC 4.2.3.16, 4.2.3.121, 4.2.3.122, 4.2.3.20, 4.2.3.15, 4.2.3.113
  (2E)-geranyl diphosphate => (4S)-limonene + diphosphate [RHEA:12869] PMID:31138625
  (2E)-geranyl diphosphate => terpinolene + diphosphate [RHEA:25500] PMID:31138625
  (2E)-geranyl diphosphate => (1R,5R)-alpha-pinene + diphosphate [RHEA:32575] PMID:31138625
  (2E)-geranyl diphosphate => (1R,5R)-beta-pinene + diphosphate [RHEA:32579] PMID:31138625
  (2E)-geranyl diphosphate => beta-myrcene + diphosphate [RHEA:16965] PMID:31138625
  (2E)-geranyl diphosphate => (4R)-limonene + diphosphate [RHEA:10940] PMID:31138625
  Cofactors: Mg(2+), Mn(2+), K(+)
  Location: Plastid, chloroplast
  Function: Involved in monoterpene (C10) olefins biosynthesis, constituants of cannabinoids and terpenoids-rich resins (PubMed:31138625, Ref.1). Catalyzes mainly the conversion of (2E)-geranyl diphosphate to (-)-limonene, and also produces minor products such as (+)-limonene, (+)-alpha-pinene, terpinolene, (+)-beta-pinene and beta-myrcene (PubMed:31138625, Ref.1).
  Evidence for the pathway: experimental (PMID:31138625)
Step 1 of 1: (-)-limonene synthase TPS1FN, chloroplastic, gene TPS1FN, UniProt A0A1V0QSF9, EC 4.2.3.16, 4.2.3.121, 4.2.3.-
  (2E)-geranyl diphosphate => (4S)-limonene + diphosphate [RHEA:12869] PMID:28355238
  (2E)-geranyl diphosphate => (1R,5R)-alpha-pinene + diphosphate [RHEA:32575] PMID:28355238
  (2E)-geranyl diphosphate => sabinene + diphosphate [RHEA:68636] PMID:28355238
  Cofactors: Mg(2+), Mn(2+)
  Location: Plastid, chloroplast
  Function: Involved in monoterpene (C10) olefins biosynthesis, constituants of cannabinoids and terpenoids-rich resins (PubMed:28355238). Catalyzes mainly the conversion of (2E)-geranyl diphosphate to (-)-limonene, and also produces minor products such as (+)-alpha-pinene and sabinene (PubMed:28355238).
  Evidence for the pathway: experimental (PMID:28355238)

Pathway: (4S)-limonene biosynthesis (terpene metabolism) in Cannabis sativa (Hemp) (Marijuana).
